CCK
Organism: Homo sapiens
Identifier: P06307
Protein name: Cholecystokinin

Regulation collected from pathway and interaction resources:
CPE (Carboxypeptidase E) acts on CCK [HPRD, HPRD-phos; PMID 12479974, 9275097]
ENPEP (Glutamyl aminopeptidase) inhibits CCK [HPRD, HPRD-phos, Wang; PMID 8804068]
Signalling regulators without a cited paper, each activates CCK: ATP6AP1, BIRC2, CARD6, CARD9, CD40LG, GDI1, NOD1, NOD2, RBCK1, SCYL1, TNFAIP3, TRAF2, TRIP6, XIAP [KEGG]; DBI, GRP, SST, VIP [Wang]
Signalling regulators without a cited paper, each inhibits CCK: FGF2, NPPC, TPP2 [Wang]
CREB1 (Cyclic AMP-responsive element-binding protein 1) induces transcription of CCK [ExTRI, GEREDB, NTNU.Curated, TRRUST, DoRothEA confidence D; PMID 10960361, 15030385, 15073527, 20226774]
FOSB+JUN complex induces transcription of CCK [ExTRI, GEREDB, NTNU.Curated, TFactS, TRRUST; PMID 1360635, 20226774, 7693011, 9271352]
FOSB+JUNB complex induces transcription of CCK [ExTRI, GEREDB, NTNU.Curated, TFactS, TRRUST; PMID 1360635, 20226774, 7693011, 9271352]
FOSB+JUND complex induces transcription of CCK [ExTRI, GEREDB, NTNU.Curated, TFactS, TRRUST; PMID 1360635, 20226774, 7693011, 9271352]
FOSL1+JUN complex induces transcription of CCK [ExTRI, GEREDB, NTNU.Curated, TFactS, TRRUST; PMID 1360635, 20226774, 7693011, 9271352]
FOSL1+JUNB complex induces transcription of CCK [ExTRI, GEREDB, NTNU.Curated, TFactS, TRRUST; PMID 1360635, 20226774, 7693011, 9271352]
FOSL1+JUND complex induces transcription of CCK [ExTRI, GEREDB, NTNU.Curated, TFactS, TRRUST; PMID 1360635, 20226774, 7693011, 9271352]
FOSL2+JUN complex induces transcription of CCK [ExTRI, GEREDB, NTNU.Curated, TFactS, TRRUST; PMID 1360635, 20226774, 7693011, 9271352]
FOSL2+JUNB complex induces transcription of CCK [ExTRI, GEREDB, NTNU.Curated, TFactS, TRRUST; PMID 1360635, 20226774, 7693011, 9271352]
FOSL2+JUND complex induces transcription of CCK [ExTRI, GEREDB, NTNU.Curated, TFactS, TRRUST; PMID 1360635, 20226774, 7693011, 9271352]
FOS+JUN complex induces transcription of CCK [ExTRI, GEREDB, NTNU.Curated, TFactS, TRRUST; PMID 1360635, 20226774, 7693011, 9271352]
FOS+JUNB complex induces transcription of CCK [ExTRI, GEREDB, NTNU.Curated, TFactS, TRRUST; PMID 1360635, 20226774, 7693011, 9271352]
FOS+JUND complex induces transcription of CCK [ExTRI, GEREDB, NTNU.Curated, TFactS, TRRUST; PMID 1360635, 20226774, 7693011, 9271352]
JUN complex induces transcription of CCK [ExTRI, GEREDB, NTNU.Curated, TFactS, TRRUST; PMID 1360635, 20226774, 7693011, 9271352]
JUNB complex induces transcription of CCK [ExTRI, GEREDB, NTNU.Curated, TFactS, TRRUST; PMID 1360635, 20226774, 7693011, 9271352]
JUNB+JUND complex induces transcription of CCK [ExTRI, GEREDB, NTNU.Curated, TFactS, TRRUST; PMID 1360635, 20226774, 7693011, 9271352]
JUND complex induces transcription of CCK [ExTRI, GEREDB, NTNU.Curated, TFactS, TRRUST; PMID 1360635, 20226774, 7693011, 9271352]
JUN+JUNB complex induces transcription of CCK [ExTRI, GEREDB, NTNU.Curated, TFactS, TRRUST; PMID 1360635, 20226774, 7693011, 9271352]
JUN+JUND complex induces transcription of CCK [ExTRI, GEREDB, NTNU.Curated, TFactS, TRRUST; PMID 1360635, 20226774, 7693011, 9271352]
FOS (Protein c-Fos) induces transcription of CCK [TRRUST, DoRothEA confidence D; PMID 1360635, 7693011]
AR (Androgen receptor) regulates transcription of CCK [HTRIdb; PMID 20610535]
CREBBP (Histone lysine acetyltransferase CREBBP) induces transcription of CCK [TRRUST; PMID 15030385]
EWSR1 (RNA-binding protein EWS) induces transcription of CCK [TRRUST; PMID 17438102]
FLI1 (Friend leukemia integration 1 transcription factor) induces transcription of CCK [HOCOMOCO, TRRUST, DoRothEA confidence C; PMID 17438102]
FOSB (Protein FosB) induces transcription of CCK [ExTRI, GEREDB, NTNU.Curated; PMID 20226774]
JUN (Transcription factor Jun) induces transcription of CCK [TFactS, TRRUST, DoRothEA confidence D; PMID 1360635]
NFKB1 complex induces transcription of CCK [ExTRI, TFactS, TRRUST; PMID 11022044]
NFKB1 (Nuclear factor NF-kappa-B p105 subunit) induces transcription of CCK [TFactS, TRRUST, DoRothEA confidence D; PMID 11022044]
NFKB1+NFKB2 complex induces transcription of CCK [ExTRI, TFactS, TRRUST; PMID 11022044]
NFKB1+REL complex induces transcription of CCK [ExTRI, TFactS, TRRUST; PMID 11022044]
NFKB1+RELA complex induces transcription of CCK [ExTRI, TFactS, TRRUST; PMID 11022044]
NFKB1+RELB complex induces transcription of CCK [ExTRI, TFactS, TRRUST; PMID 11022044]
NFKB2 complex induces transcription of CCK [ExTRI, TFactS, TRRUST; PMID 11022044]
NFKB2+REL complex induces transcription of CCK [ExTRI, TFactS, TRRUST; PMID 11022044]
NFKB2+RELA complex induces transcription of CCK [ExTRI, TFactS, TRRUST; PMID 11022044]
NFKB2+RELB complex induces transcription of CCK [ExTRI, TFactS, TRRUST; PMID 11022044]
REL complex induces transcription of CCK [ExTRI, TFactS, TRRUST; PMID 11022044]
RELA complex induces transcription of CCK [ExTRI, TFactS, TRRUST; PMID 11022044]
RELA (Transcription factor p65) induces transcription of CCK [TRRUST, DoRothEA confidence D; PMID 11022044]
RELA+RELB complex induces transcription of CCK [ExTRI, TFactS, TRRUST; PMID 11022044]
RELB complex induces transcription of CCK [ExTRI, TFactS, TRRUST; PMID 11022044]
REL+RELA complex induces transcription of CCK [ExTRI, TFactS, TRRUST; PMID 11022044]
REL+RELB complex induces transcription of CCK [ExTRI, TFactS, TRRUST; PMID 11022044]
RREB1 (Ras-responsive element-binding protein 1) induces transcription of CCK [NTNU.Curated; PMID 24348900]
SP1 (Transcription factor Sp1) induces transcription of CCK [DoRothEA-A, ExTRI, HTRI, HTRIdb, TRRUST, DoRothEA confidence A; PMID 8561897]
Cleavage at Asp96 by ENPEP [HPRD; PMID 8804068]
Cleavage at Gly104 by CPE [HPRD; PMID 12479974, 9275097]

Intercellular roles and location: extracellular, ligand, secreted
SIGNOR pathways: GPCR_CRC